Nrk: innate immunity interactions
Curated in InnateDB. Organism: Mus musculus.

- Eed interacts with Nrk (physical association). coimmunoprecipitation, stem cell, embryo, PMID 24457600; affinity chromatography technology, PMID 24457600